# N-acetyltransferase-1 (gene NAT1, UniProt Q5C8V2, HMDBP11523, locus 8p22)

Organism: Homo sapiens
General function: Involved in acetyltransferase activity
Domains: Acetyltransf_2 (PF00797)

## Associated metabolites
3-Aminosalicylic acid

## Gene Ontology
Function: catalytic activity; transferase activity; transferase activity, transferring acyl groups; transferase activity, transferring acyl groups other than amino-acyl groups; acyltransferase activity; acetyltransferase activity
Process: metabolic process

## References
PMID 16680433